Regulator: TP53RK (TP53 regulating kinase)
Species: Homo sapiens
Database: CollecTRI2
Regulator class: candidate transcription cofactor
Content: signed links from curated resources and from text mining of abstracts (ExTRI2); counts in brackets are statements of an increase or a decrease

Activated targets (1):
- TP53 (tumor protein p53): ExTRI2 (2 up, 0 down); PMID 11546806, 16600182

Repressed targets (1):
- BCL2L11 (BCL2 like 11): ExTRI2; PMID 28082445

Targets with no sign in the literature, given a positive sign by the database's default rules (2):
- CDKN2C (cyclin dependent kinase inhibitor 2C): ExTRI2; PMID 28082445
- TERT (telomerase reverse transcriptase): ExTRI2; PMID 28082445
